NKIRAS1
Organism: Homo sapiens

Complexes listed under this subunit:
- RALGAPA2 x2, NKIRAS1 x2 [PDB; PDB:9qu1]